Pathway figure: Proposed mechanism of Rrp2 control over the RpoN–RpoS regulatory pathway in Bb (see text)
Paper: The response regulator Rrp2 is essential for the expression of major membrane lipoproteins in Borrelia burgdorferi. Xiaofeng F. Yang, et al. Proc Natl Acad Sci U S A. 2003 Sep 16;100(19):11001-11006. PMC196916, F8
Candidate Homo sapiens genes, from OCR of the figure and alias matching: WDTC1, YBX3, HK2
